A drug

[Properties]
- Formula: C20H23NO6. CH4SO3
- Exact mass: 469.1407
- Mol weight: 469.51

[Efficacy]
- Antihypertensive

Name of this drug: Bendacalol mesylate (USAN)
KEGG drug D03078

[Comment]
- Sotalol derivative

[Cross-references]
- CAS: 81737-62-4
- PubChem: 17397233
- LigandBox: D03078
